Caption: The miRNAs in magenta and cyan circles respectively represent the conserved and novel miRNAs. Genes in yellow diamonds are clock genes and those involved in growth and development regulation. The regulatory network of miRNAs and their target genes for the circadian rhythm in G. molesta are linked with blue lines.
Paper: De novo characterization of microRNAs in oriental fruit moth Grapholita molesta and selection of reference genes for normalization of microRNA expression. Xiu Wang, et al. PLoS One. 2017;12(2):e0171120. PMC5291412, F5
Pathway figure: De novo characterization of microRNAs in oriental fruit moth Grapholita molesta and selection of reference genes for normalization of microRNA expression
